Organism: Haemophilus influenzae (strain PittEE)

Member: Mannonate dehydratase, gene uxuA (CGSHiEE_03030), UniProt A5UB85, EC 4.2.1.8
  D-mannonate = 2-dehydro-3-deoxy-D-gluconate + H2O [RHEA:20097]
  Cofactors: Fe(2+), Mn(2+)
  Evidence for the pathway: by sequence model

Pathway: pentose and glucuronate interconversion (carbohydrate metabolism) in Haemophilus influenzae (strain PittEE).
